A compound

Properties
Formula: C15H16O2
Exact mass: 228.1150
Mol weight: 228.29

Name of this compound: Lindenenone
KEGG compound C17424

Cross-references
PubChem: 96023774
KNApSAcK: C00013585
NIKKAJI: J17.257J
